a ganglioside GA1 + 3'-phosphoadenylyl sulfate = a ganglioside SM1a + adenosine 3',5'-bisphosphate + H(+)
Rhea reaction RHEA:79199

Left side:
- a ganglioside GA1 [β-D-galactosyl-(1→3)-N-acetyl-β-D-galactosaminyl-(1→4)-β-D-galactosyl-(1→4)-β-D-glucosyl-(1↔1')-Cer]: CHEBI:88069; formula C30H50N2O23R2, charge 0; SMILES *C(=O)N[C@@H](CO[C@@H]1O[C@H](CO)[C@@H](O[C@@H]2O[C@H](CO)[C@H](O[C@@H]3O[C@H](CO)[C@H](O)[C@H](O[C@@H]4O[C@H](CO)[C@H](O)[C@H](O)[C@H]4O)[C@H]3NC(C)=O)[C@H](O)[C@H]2O)[C@H](O)[C@H]1O)[C@@H](*)O
- 3'-phosphoadenylyl sulfate [3'-phosphonato-5'-adenylyl sulfate(4−)]: CHEBI:58339; formula C10H11N5O13P2S, charge -4; SMILES Nc1ncnc2c1ncn2[C@@H]1O[C@H](COP(=O)([O-])OS(=O)(=O)[O-])[C@@H](OP(=O)([O-])[O-])[C@H]1O
Right side:
- a ganglioside SM1a [β-D-galactosyl-(1→3)-N-acetyl-β-D-galactosaminyl-(1→4)-(SO3)-3-β-D-galactosyl-(1→4)-β-D-glucosyl-(1↔1')-ceramide(1−)]: CHEBI:142153; formula C30H49N2O26SR2, charge -1; SMILES [1*][C@@H](O)[C@H](CO[C@@H]1O[C@H](CO)[C@@H](O[C@@H]2O[C@H](CO)[C@H](O[C@@H]3O[C@H](CO)[C@H](O)[C@H](O[C@@H]4O[C@H](CO)[C@H](O)[C@H](O)[C@H]4O)[C@H]3NC(C)=O)[C@H](OS(=O)(=O)[O-])[C@H]2O)[C@H](O)[C@H]1O)NC([2*])=O
- adenosine 3',5'-bisphosphate [adenosine 3',5'-bismonophosphate(4−)]: CHEBI:58343; formula C10H11N5O10P2, charge -4; SMILES Nc1ncnc2c1ncn2[C@@H]1O[C@H](COP(=O)([O-])[O-])[C@@H](OP(=O)([O-])[O-])[C@H]1O
- H(+) [hydron]: CHEBI:15378; formula H, charge 1; SMILES [H+]
Reaction SMILES (left to right): *C(=O)N[C@@H](CO[C@@H]1O[C@H](CO)[C@@H](O[C@@H]2O[C@H](CO)[C@H](O[C@@H]3O[C@H](CO)[C@H](O)[C@H](O[C@@H]4O[C@H](CO)[C@H](O)[C@H](O)[C@H]4O)[C@H]3NC(C)=O)[C@H](O)[C@H]2O)[C@H](O)[C@H]1O)[C@@H](*)O.NC1=NC=NC2=C1N=CN2[C@@H]1O[C@H](COP(=O)([O-])OS(=O)(=O)[O-])[C@@H](OP(=O)([O-])[O-])[C@H]1O>>[1*][C@@H](O)[C@H](CO[C@@H]1O[C@H](CO)[C@@H](O[C@@H]2O[C@H](CO)[C@H](O[C@@H]3O[C@H](CO)[C@H](O)[C@H](O[C@@H]4O[C@H](CO)[C@H](O)[C@H](O)[C@H]4O)[C@H]3NC(C)=O)[C@H](OS(=O)(=O)[O-])[C@H]2O)[C@H](O)[C@H]1O)NC([2*])=O.NC1=NC=NC2=C1N=CN2[C@@H]1O[C@H](COP(=O)([O-])[O-])[C@@H](OP(=O)([O-])[O-])[C@H]1O.[H+]
Status: preliminary, chemically balanced.
Comment: Both compounds have been experimentally shown but not their conversion. Based on the galactosyl-sulfotransferase catalytic activity of enzymes such as GAL3ST1 (Q99999) we infer this reaction takes place.
General form of 1 reaction(s):
- a ganglioside GA1 (d18:1(4E)) + 3'-phosphoadenylyl sulfate = a ganglioside SM1a (d18:1(4E)) + adenosine 3',5'-bisphosphate + H(+) (RHEA:80119)
